Organism: Homo sapiens
Source: CORUM
Cell line: HEK293 cels
Purification: anti tag coimmunoprecipitation
Reference: PMID 19948740

Subunits (3):
- MYD88 (MYD88 innate immune signal transduction adaptor): Myeloid differentiation primary response protein MyD88
- TLR4 (toll like receptor 4): Toll-like receptor 4
- TIRAP (TIR domain containing adaptor protein): Toll/interleukin-1 receptor domain-containing adapter protein

Complex: MYD88-TIRAP-TLR4 complex
Targeting of TLR4 and MyD88 to phosphatidylinositol 4,5-bisphosphate (PIP2) sites on the plasma membrane by TIRAP launches the TLR4-mediated MyD88-dependent signaling pathway to activate NF-kappaB and MAPK. TIRAP binds to PIP2 sites and facilitates the association between TLR4 and MyD88. AIP1 (ASK1-interacting protein-1) disrupts formation of the TLR4-TIRAP-MyD88 complex.
Synonyms: TLR4-TIRAP-MYD88 complex; Toll-like receptor 4-TIRAP-MYD88 complex; TLR4-MAL-MYD88 complex
Functions: pattern recognition receptor signaling pathway; toll-like receptor signaling pathway; MyD88-dependent toll-like receptor signaling pathway; plasma membrane; defense response; toll-like receptor 4 signaling pathway; positive regulation of MAPK cascade; innate immune response; positive regulation of NF-kappaB transcription factor activity
